Pathway figure: CD160 Promotes NK Cell Functions by Upregulating Glucose Metabolism and Negatively Correlates With HIV Disease Progression
Paper: CD160 Promotes NK Cell Functions by Upregulating Glucose Metabolism and Negatively Correlates With HIV Disease Progression. Zheng Sun, et al. Front Immunol. 2022;13:854432. PMC9469471, F7

Caption: Model of the expression level of CD160 on total NK cells in HIV-infected individuals and its underlying mechanism for NK cell functions. CD160 expression was reduced on total NK cells from HIV-infected individuals, the reason for the reduction of CD160 on total NK cells may be due to the higher plasma levels of TGF-β1 in HIV-infected individuals. The activation of CD160 can enhance GLUT1 expression and the glucose uptake of NK cells in HIV-infected individuals, and finally promotes NK cell functions through the PI3K/AKT/mTOR/s6k signaling pathway.
